Candidate Homo sapiens genes, from OCR of the figure and alias matching: YAP1, APC, CTNNB1, TBX5

Caption: Transcription complexes induced by physiological and aberrant Wnt pathway activation. β-TrCP, β-transduction repeat-containing protein; APC, adenomatous polyposis coli, CK1, casein kinase-1, GSK3, glycogen synthetase kinase 3; S/T-P, the phosphorylated serine or threonine residue; TAZ, tafazzin; TEAD, TEA domain transcription factors; TBX5, T-box 5; TCF/LEF, T-cell factor /lymphoid enhancer factor; Ub, ubiquitin; Y-P, the phosphorylated tyrosine residue; YAP1, Yes-associated protein; YES; YES proto-oncogene 1.
Paper: Wnt, RSPO and Hippo Signalling in the Intestine and Intestinal Stem Cells. Vitezslav Kriz, et al. Genes (Basel). 2018 Jan;9(1):20. PMC5793173, F2
Pathway figure: Transcription complexes induced by physiological and aberrant Wnt pathway activation
